# Hydroxocobalamin and isotonic sodium chloride solution
KEGG drug D08749

Properties
Component: Hydroxocobalamin, Isotonic sodium chloride solution

Efficacy
Antidote (cyanide)

Interactions
DDI search

Classification
Therapeutic category of drugs in Japan > 3  Agents affecting metabolism > 39  Other agents affecting metabolism > 392  Antidotes > 3929  Others

Comment
Therapeutic category: 3929
Product: D08749<JP>

Cross-references
PubChem: 96025432
